Reaction: H2O + O2 + D-Methionine <-> NH3 + H2O2 + 4-Methylthio-2-oxobutanoate (SABIO-RK)

Caenorhabditis elegans: D-amino-acid oxidase (EC 1.4.3.3), daao-1 (Q95XG9). Source: Caenorhabditis elegans has two genes encoding functional d-aspartate oxidases (PMID 17140416).
  D-Methionine + O2 + H2O => 4-Methylthio-2-oxobutanoate + H2O2 + NH3; rate law Michaelis-Menten; recombinant; pH 8.3, 37 °C; Km(D-Methionine) 0.00122 M, kcat 4.98 s^-1, concentration(D-Methionine) 0 to 0.04 M, Vmax 0.0001238 katal g^-1, kcat/Km(D-Methionine) 4082 M^-1 s^-1
Rhodosporidium toruloides: D-amino-acid oxidase (EC 1.4.3.3), DAO1 (P80324). Source: Engineering the substrate specificity of D-amino-acid oxidase (PMID 12021281).
  D-Methionine + H2O + O2 => NH3 + H2O2 + 4-Methylthio-2-oxobutanoate; recombinant; pH 8.5, 25 °C; kcat/Km(D-Methionine) 4.25e+05 M^-1 s^-1, Km(D-Methionine) 0.0002 M, kcat 76.67 s^-1, concentration(O2) 0.000253 M
  H2O + D-Methionine + O2 => H2O2 + NH3 + 4-Methylthio-2-oxobutanoate
Sus scrofa: D-amino-acid oxidase (EC 1.4.3.3), DAO (P00371). Source: Effects of hydrogen bonds in association with flavin and substrate in flavoenzyme d-amino acid oxidase. The catalytic and structural roles of Gly313 and Thr317 (PMID 11754736).
  H2O + D-Methionine + O2 => 4-Methylthio-2-oxobutanoate + NH3 + H2O2; tissue kidney; cofactor FAD; recombinant; pH 8.3, 25 °C; kcat/Km(D-Methionine) 4.6e+04 M^-1 s^-1, kcat 6.5 s^-1, Km(D-Methionine) 0.00014 M, concentration(O2) 0.00024 M, concentration(FAD) 2e-05 M
  H2O + O2 + D-Methionine => H2O2 + NH3 + 4-Methylthio-2-oxobutanoate; tissue kidney; cofactor FAD; concentration(O2) 0.00024 M, concentration(FAD) 2e-05 M, Km(D-Methionine) 0.002 M, kcat/Km(D-Methionine) 2200 M^-1 s^-1, kcat 4.35 s^-1
Sus scrofa: D-amino-acid oxidase (EC 1.4.3.3), DAO (P00371). Source: Engineering the substrate specificity of porcine kidney D-amino acid oxidase by mutagenesis of the active-site lid (PMID 16751595).
  O2 + D-Methionine + H2O => NH3 + H2O2 + 4-Methylthio-2-oxobutanoate; tissue kidney; recombinant; pH 8.3, 25 °C; kcat 6.833 s^-1, concentration(unknown compound) 3.85e-05 M, concentration(O2) 0.00024 M, Km(D-Methionine) 0.00065 M
  H2O + D-Methionine + O2 => 4-Methylthio-2-oxobutanoate + NH3 + H2O2; tissue kidney; concentration(O2) 0.00024 M, concentration(Enzyme) 3.85e-05 M, kcat 10.5 s^-1, Km(D-Methionine) 0.00067 M
  D-Methionine + H2O + O2 => H2O2 + 4-Methylthio-2-oxobutanoate + NH3; tissue kidney; kcat 9 s^-1, concentration(O2) 0.00024 M, concentration(Enzyme) 3.85e-05 M, Km(D-Methionine) 0.00067 M
  D-Methionine + H2O + O2 => 4-Methylthio-2-oxobutanoate + H2O2 + NH3; tissue kidney; kcat 2.5 s^-1, Km(D-Methionine) 0.00061 M, concentration(O2) 0.00024 M, concentration(Enzyme) 3.85e-05 M
  H2O + D-Methionine + O2 => 4-Methylthio-2-oxobutanoate + H2O2 + NH3; tissue kidney; concentration(Enzyme) 3.85e-05 M, kcat 1.333 s^-1, Km(D-Methionine) 0.00077 M, concentration(O2) 0.00024 M
  D-Methionine + H2O + O2 => H2O2 + NH3 + 4-Methylthio-2-oxobutanoate; tissue kidney; kcat 1.383 s^-1, concentration(O2) 0.00024 M, concentration(Enzyme) 3.85e-05 M, Km(D-Methionine) 0.00077 M
Sus scrofa: D-amino-acid oxidase (EC 1.4.3.3), DAO (P00371). Source: Studies on the Kinetic Mechanism of Pig Kidney D-Amino Acid Oxidase by Site-directed Mutagenesis of Tyrosine 224 and Tyrosine 228 (PMID 7989339).
  H2O + D-Methionine + O2 => 4-Methylthio-2-oxobutanoate + NH3 + H2O2; tissue kidney; recombinant; pH 8.5, 25 °C; kcat 143 s^-1, Km(D-Methionine) 0.03 M, Km(O2) 0.0042 M
  O2 + H2O + D-Methionine => NH3 + H2O2 + 4-Methylthio-2-oxobutanoate; tissue kidney; Km(O2) 0.00197 M, Km(D-Methionine) 0.0156 M, kcat 92 s^-1
  D-Methionine + H2O + O2 => 4-Methylthio-2-oxobutanoate + NH3 + H2O2; tissue kidney; Km(D-Methionine) 0.005 M, kcat 47.5 s^-1, Km(O2) 0.0021 M